The YggT or Fanciful K+ Uptake-B (FkuB; YggT) Family (TC 9.A.4)

Transporter Classification Database family. Class 9: Incompletely Characterized Transport Systems; subclass 9.A: Recognized transporters of unknown biochemical mechanism.

Nakamura et al. (1996) identified a DNA fragment from Vibrio alginolyticus which complemented the growth defect of a K+ uptake deficient mutant of E. coli TK420. Two of the residing genes on this fragment were reported to be required for growth in synthetic medium containing 10 mM K+ and 100 mM Na+. K+ uptake was restored by introducing these genes.

Homologues of FkuB (most of 180-200 aas or of 80-100 aas) include the E. coli YggT protein. The larger members of this family contain a repeat found in many integral membrane proteins; the smaller members have just one.

In the E. coli YggT protein (188 aas), residues 1-91 are repeated (92-182). Half sized homologues (e.g., the YggT homologues of Geobacter uraniumreducens; 105 aas; gi#88936025, and Bacillus anthracis; YlmG; 87 aas; gi#49180675, both have just 2 TMSs). Other homologues are much larger with more than four TMSs (e.g., from Wolbachia; 992 aas; 6-8 putative TMSs with a large N-terminal hydrophilic domain and a smaller C-terminal hydrophilic domain) and the Type IV secretory pathway VirB6 component of Wolbachia (gi#58585051; 1040 aas; 8 putative TMSs with a long hydrophilic N-terminus of >600 aas).

The proposed transport function catalyzed by FkuB is:

K+ (out) → K+ (in)